MNXR150342: L-pyrrolysine:tRNA(Pyl) ligase (AMP-forming)

Reaction: diphosphate (MNXM11) + AMP (MNXM728294) + L-Pyrrolysyl-tRNA(Pyl) (MNXM741593) = ATP (MNXM3) + L-pyrrolysine (MNXM739964) + a tRNAPyl (MNXM96121)
Not balanced or not checked.
Compounds:
- diphosphate (MNXM11; chebi:33019), HO7P2, charge -3, SMILES [H]OP(=O)([O-])OP(=O)([O-])[O-]
- AMP (MNXM728294; chebi:456215), C10H12N5O7P, charge -2, SMILES NC1=NC=NC2=C1N=CN2[C@@H]1O[C@H](COP(=O)([O-])[O-])[C@@H](O)[C@H]1O
- L-Pyrrolysyl-tRNA(Pyl) (MNXM741593; seedM:cpd17290)
- ATP (MNXM3; chebi:30616), C10H12N5O13P3, charge -4, SMILES NC1=NC=NC2=C1N=CN2[C@@H]1O[C@H](COP(=O)([O-])OP(=O)([O-])OP(=O)([O-])[O-])[C@@H](O)[C@H]1O
- L-pyrrolysine (MNXM739964; chebi:58499), C12H21N3O3, charge 0, SMILES C[C@@H]1CC=N[C@H]1C(=O)NCCCC[C@H]([NH3+])C(=O)[O-]
- a tRNAPyl (MNXM96121; metacycM:PYL-tRNA), C28H34N11O21P3*, charge -3, SMILES [*]OP(=O)([O-])OC[C@H]1O[C@@H](N2C=CC(N)=NC2=O)[C@H](O)[C@@H]1OP(=O)([O-])OC[C@H]1O[C@@H](N2C=CC(N)=NC2=O)[C@H](O)[C@@H]1OP(=O)([O-])OC[C@H]1O[C@@H](N2C=NC3=C(N)N=CN=C32)[C@H](O)[C@@H]1O
EC numbers: 6.1.1.26 (pyrrolysine--tRNA(Pyl) ligase)

The same reaction in each source database:
- ModelSEED rxn14187 (L-pyrrolysine:tRNA(Pyl) ligase (AMP-forming); R08578): ATP + Pyrrolysine + tRNA(Pyl) = PPi + AMP + L-Pyrrolysyl-tRNA(Pyl)
